N1-Amidinostreptamine 6-phosphate (cpd08206) in ModelSEED biochemistry

formula C7H18N4O7P, charge 1, mass 301.0

Formed in:
- ATP + 1D-1-Guanidino-3-amino-1,3-dideoxy-scyllo-inositol <=> ADP + N1-Amidinostreptamine 6-phosphate (rxn14189, EC 2.7.1.-)
Consumed in:
- L-Arginine + N1-Amidinostreptamine 6-phosphate <=> Ornithine + H+ + Streptidine 6-phosphate (rxn03836)